LINC02362 (Homo sapiens): relations recorded in Comparative Toxicogenomics Database

LINC02362 is affected by S-(1,2-dichlorovinyl)-L-cysteine [PMID 35811015]; aristolochic acid A [PMID 33212167]; lipopolysaccharide [PMID 35811015].